Ortholog: diacylglycerol O-acyltransferase 2-like protein 3
KEGG ortholog K11171
Symbol: DGAT2L3, AWAT1
EC: 2.3.1.75, 2.3.1.332

Genes in model organisms
- Homo sapiens (human): AWAT1
- Rattus norvegicus (rat): Awat1
